A drug

## Properties
- Formula: C6480H9956N1720O2028S42
- Exact mass: 145659.7071
- Mol weight: 145749.50
- Type: Peptide Monoclonal antibody
- Sequence: (Heavy chain) EVKVVESGGG LVQPGGSMKL SCVVSGFTFS NYWVNWVRQA PGKGLEWVAQ IRLKSDNYAT HYEESVKGRF TISRDDSKSS VYLQMNNLRA EDSGIYYCTN WEDYWGQGTT VTVSSASTKG PSVFPLAPCS RSTSESTAAL GCLVKDYFPE PVTVSWNSGA LTSGVHTFPA VLQSSGLYSL SSVVTVPSSS LGTKTYTCNV DHKPSNTKVD KRVESKYGPP CPPCPAPEFL GGPSVFLFPP KPKDTLMISR TPEVTCVVVD VSQEDPEVQF NWYVDGVEVH NAKTKPREEQ FNSTYRVVSV LTVLHQDWLN GKEYKCKVSN KGLPSSIEKT ISKAKGQPRE PQVYTLPPSQ EEMTKNQVSL TCLVKGFYPS DIAVEWESNG QPENNYKTTP PVLDSDGSFF LYSRLTVDKS RWQEGNVFSC SVMHEALHNH YTQKSLSLSL GK (Light chain) DIVLTQSPDS LAVSLGERAT ISCRASQSVS TSRYSYIHWY QQKPGQPPKL LIKYASNLES GVPSRFSGSG SGTDFTLNIH PLEPEDFATY YCHHSWEIPL TFGQGTKLEI KRTVAAPSVF IFPPSDEQLK SGTASVVCLL NNFYPREAKV QWKVDNALQS GNSQESVTEQ DSKDSTYSLS STLTLSKADY EKHKVYACEV THQGLSSPVT KSFNRGEC (Disulfide bridge: H22-H98, H129-L218, H142-H198, H221-H'221, H224-H'224, H256-H316, H362-H420, H'22-H'98, H'129-L'218, H'142-H'198, H'256-H'316, H'362-H'420, L23-L92, L138-L198, L'23-L'92, L'138-L'198)

## Efficacy
- Dementia therapeutic agent, Anti-tau protein antibody

## Targets
- MAPT (TAU)

## Pathways of the targets
- MAPK signaling pathway (hsa04010)
- Alzheimer disease (hsa05010)
- Pathways of neurodegeneration - multiple diseases (hsa05022)

Name of this drug: Tilavonemab (USAN/INN)
KEGG drug D11840

## Classification
- Target-based classification of drugs > Not elsewhere classified > Cellular process > Cytoskeleton > MAPT (TAU)

## Comment
- Treatment of Alzheimer's disease, supranuclear palsy and neurodegenerative disorders

## Cross-references
- CAS: 2096513-89-0
- PubChem: 433774515
- » Japanese version   » Back
